Text mining of the figure suggests these Homo sapiens genes: CDK4, INA, AIM2, CGAS, MAVS, TLR3, TLR8, TLR7, TLR9, CASP1, MYD88, IRF3, IRF7

Caption: Radiation and genotoxic agents can lead to activation of the cGAS/STING pathway intrinsically in tumor cells as well as in dendritic cells. Altered cell cycle machinery in tumor cells allows progression through mitosis despite DNA damage, leading to the accumulation of cGAS positive nuclei. Epigenetic therapy with DNA methyltransferase inhibitors (DNMTi) and histone deacetylase inhibitors (HDACi) can derepress endogenous retroviruses (ERVs) in a mechanism termed virus mimicry. Targeted therapies such as CDK4/6 inhibitors have also been shown to promote interferon signaling through this mechanism. Changes in RNA binding proteins can lead to unshielding of dsRNA, allowing RIG-I activation. Chemotherapy, such as adriamycin, can activate TLR3 signaling to promote anti-tumor immune responses. Oncolytic viruses have multi-faceted effects on innate immune signaling through activation of PRR and promotion of immunogenic cell death (ICD). Direct STING and TLR agonists are also being developed.
Paper: Combination Cancer Therapy with Immune Checkpoint Blockade: Mechanisms and Strategies. Shetal A. Patel, et al. Immunity. ;48(3):417-433. PMC6948191, F3
Pathway figure: Combination Cancer Therapy with Immune Checkpoint Blockade: Mechanisms and Strategies
